ALAS2 deficiency
KEGG variant 212v1, Homo sapiens
Type: 
Gene: ALAS2  5'-aminolevulinate synthase 2

Variations:
- mutations; OmimVar: 301300

References:
- Whatley SD et al. C-terminal deletions in the ALAS2 gene lead to gain of function and cause X-linked dominant protoporphyria without anemia or iron overload. Am J Hum Genet 83:408-14 (2008) PMID:18760763
